Operon: yfbV
Organism: Escherichia coli K-12 MG1655
Source: RegulonDB 14.5
Location: 2412677-2413132, reverse strand
Promoter sequences: the transcription start is the capital letter

Genes in order:
1. yfbV (b2295): PF04217 family membrane protein YfbV

Transcription units:
- yfbV; repressed by Nac. Weak evidence.
